Preputial epithelial morphogenesis, disrupted
Key event 2400, AOP-Wiki

Level of organisation: Cellular
Cell type: epithelial cell
Organ: prepuce
Component: process external genitalia morphogenesis (GO:0035261), object prepuce (UBERON:0011374), action disrupted
Upstream events: Fibroblast growth factor 10, fibroblast growth factor receptor 2 isoform IIIb signaling in genital tissue, reduced
Downstream events: Male preputial separation, failed/delayed
Taxa (evidence): mammals (high), Mus musculus (high), Homo sapiens (high)
Life stages: Embryo (high), Foetal (high), Fetal to Parturition (high), Development (high)
Sex: Unspecific (high)

Part of:
- Androgen receptor antagonism leads to delayed preputial separation via reduced fibroblast growth factor in genital-tubercle tissues (AOP 619, as key event)

How it works:
This state is characterized by a disruption of the normal cellular and tissue processes involved in the formation of the prepuce. These processes include:
- Cellular proliferation, survival, adhesion, and differentiation.
- Tissue formation, position, and presence/absence.
There are cellular and tissue measurements that take place in the preputial tissue, either the foreskin or clitoral hood. The cell types the measurements take place in are epithelial and mesenchymal cells.
When preputial epithelial morphogenesis occurs normally, the result is the appropriate formation of the prepuce, both inner mucosal and outer cutaneous layers, covering and protecting the glans.

How it is measured or detected:
Direct evidence with well validated and widely used techniques based on quantitative and qualitative histological measurements.
- Hematoxylin and eosin staining
- Serial sectioning with stereo microscopy, imaging, morphometric analysis
- Ki-67 immunostaining and BrdU or EdU incorporation assays for proliferation
- TUNEL and cleaved caspase-3 for apoptosis

Taxonomic applicability:
Taxonomic Applicability
Preputial epithelial morphogenesis is applicable in mammals, having been demonstrated/measured directly in mice and humans (Liu et al., 2018; Cunha et al., 2020) as well as other rodents. It’s not applicable outside of Mammalia because true preputial structures and the associated morphogenesis are mammal specific.
Lifestage Applicability
This is a developmental process primarily applicable in embryonic and fetal stages during the period of external genital morphogenesis.
Sex Applicability
Preputial morphogenesis occurs in both males and females with male morphogenesis culminating in properly developed and attached foreskin and female morphogenesis culminating in properly developed and attached clitoral hood. Concordantly, the phenotypic outcomes of disruption differ.

References:
Liu, X., Liu, G., Shen, J., Yue, A., Isaacson, D., Sinclair, A., ... & Baskin, L. (2018). Human glans and preputial development. Differentiation, 103, 86-99.
Cunha, G. R., Sinclair, A., Cao, M., & Baskin, L. S. (2020). Development of the human prepuce and its innervation. Differentiation, 111, 22-40.